MNXR159568: Dodecanoyl-[acyl-carrier-protein]:malonyl-[acyl-carrier-protein] C-acyltransferase

Reaction: 3 Oxotetradecanoyl acyl carrier protein + CO2 + acyl carrier protein = Dodecanoyl-[acyl-carrier protein] + carboxyacetyl-[acyl-carrier protein]
Not balanced or not checked.

The same reaction in each source database:
- BiGG MCMAT6m (Dodecanoyl-[acyl-carrier-protein]:malonyl-[acyl-carrier-protein] C-acyltransferase): Acyl carrier protein + CO2 CO2 + 3 Oxotetradecanoyl acyl carrier protein C14H25O2X = Dodecanoyl-ACP (n-C12:0ACP) + H+ + Malonyl-[acyl-carrier protein]
